Regulation of axon regeneration enabled by sarm1 Drer
Organism: Danio rerio
Type: Gene Ontology causal activity model

Activities:
1. activity of sarm1 [mutant phenotype: PMID 33688624]
   is causally upstream of or within regulation of axon regeneration [mutant phenotype: PMID 33688624]

Gene products: sarm1